Organism: Drosophila melanogaster
Source: miRTarBase
Content: experimentally tested microRNA to target interactions; genes are those of the organism named

Repressed targets with strong evidence (3):
- imd (immune deficiency): Luciferase reporter assay, qRT-PCR (site GAACACGGGAUAUAUGUGCAAUA); PMID 38790230
- arm (armadillo): Luciferase reporter assay, Western blot (site auguuugcaauagaa); PMID 23821034
- pan (pangolin): Luciferase reporter assay, Western blot (site auaagugcaauaauuauua); PMID 23821034

microRNA: dme-miR-311-3p
